# AFT2 regulon

Organism: Candida albicans SC5314
Source: YEASTRACT+
Targets: 19 genes: 1 with DNA binding evidence, 19 with expression evidence, 1 with both
Sign: positive means that the factor raises the gene's expression

RT-PCR - wt vs mutant promoter sequence (direct evidence; PMID 25716417). Strain SC5314. Condition: Control. Genes positively regulated (1):
CZF1

lacZ - wt vs TF mutant (indirect evidence; PMID 22846114). Strain SC5314. Condition: pH = 4. Genes negatively regulated (1):
MRS4

lacZ - wt vs TF mutant (indirect evidence; PMID 22846114). Strain SC5314. Condition: pH = 4 + 50 ?M BPS. Genes negatively regulated (1):
MRS4

lacZ - wt vs TF mutant (indirect evidence; PMID 22846114). Strain SC5314. Condition: pH = 8 + 50 ?M BPS. Genes negatively regulated (1):
MRS4

RT-PCR - wt vs TF mutant (indirect evidence; PMID 23626810). Strain SC5314. Condition: YPD+100 µM BPS. Genes positively regulated (5):
CFL1, FET3, FET34, FRP1, FTR1

lacZ - wt vs TF mutant (indirect evidence; PMID 23626810). Strain SC5314. Condition: M199 medium + pH = 4 + 100 µM BPS. Genes positively regulated (1):
FRP1

lacZ - wt vs TF mutant (indirect evidence; PMID 23626810). Strain SC5314. Condition: M199 medium + pH = 8. Genes positively regulated (1):
FRP1

lacZ - wt vs TF mutant (indirect evidence; PMID 23626810). Strain SC5314. Condition: M199 medium + pH = 8 + 100 µM BPS. Genes positively regulated (1):
FRP1

RT-PCR - wt vs TF mutant (indirect evidence; PMID 23626810). Strain SC5314. Condition: YPD+100 µM BPS. Genes negatively regulated (4):
HAP43, MRS4, SIT1, SMF3

lacZ - wt vs TF mutant (indirect evidence; PMID 23626810). Strain SC5314. Condition: M199 medium + pH = 4 + 100 µM BPS. Genes negatively regulated (1):
SIT1

lacZ - wt vs TF mutant (indirect evidence; PMID 23626810). Strain SC5314. Condition: M199 medium + pH = 8. Genes negatively regulated (1):
SIT1

lacZ - wt vs TF mutant (indirect evidence; PMID 23626810). Strain SC5314. Condition: M199 medium + pH = 8 + 100 µM BPS. Genes negatively regulated (1):
SIT1

RT-PCR - wt vs TF mutant (indirect evidence; PMID 25716417). Strain SC5314. Condition: Embedded growth. Genes positively regulated (4):
ALS3, ECE1, HWP1, HYR1

RT-PCR - wt vs TF mutant (indirect evidence; PMID 25716417). Strain SC5314. Condition: GlcNAc 25oC. Genes positively regulated (5):
CZF1, OP4, SAP1, SAP3, WOR1

RT-PCR - wt vs TF mutant (indirect evidence; PMID 25716417). Strain SC5314. Condition: GlcNAc 25oC. Genes negatively regulated (1):
WH11

Systematic name: C2_07170C_A
Product: Aft2p
